A compound

Properties:
* Formula: C25H41N2O19R

Reactions:
* CMP-N-acetylneuraminate + beta-D-Galactosyl-1,4-N-acetyl-D-glucosaminyl-glycoprotein <=> CMP + this compound (R04596, EC 2.4.3.6)

Name of this compound: alpha-N-Acetylneuraminyl-2,3-beta-D-galactosyl-1,4-N-acetyl-D-glucosaminyl-glycoprotein
KEGG compound C04907

Comment:
* Generic compound in reaction hierarchy

Cross-references:
* PubChem: 7457
